MNXR102291: Leukotriene-B4 20-Monooxygenase

Reaction: leukotriene B4 (MNXM1368516) + H(+) (MNXM1) + O2 (MNXM735438) + NADPH (MNXM738702) = NADP(+) (MNXM5) + 20-hydroxy-leukotriene B4 (MNXM727151) + H2O (WATER)
Mass and charge balanced.
Compounds:
- leukotriene B4 (MNXM1368516; chebi:57461), C20H31O4, charge -1, SMILES CCCCC/C=C\C[C@@H](O)/C=C/C=C/C=C\[C@@H](O)CCCC(=O)[O-]
- H(+) (MNXM1; mnx:PROTON), H, charge 1, SMILES [H+]
- O2 (MNXM735438; chebi:15379), O2, charge 0, SMILES O=O
- NADPH (MNXM738702; chebi:57783), C21H26N7O17P3, charge -4, SMILES NC(=O)C1=CN([C@@H]2O[C@H](COP(=O)([O-])OP(=O)([O-])OC[C@H]3O[C@@H](N4C=NC5=C4N=CN=C5N)[C@H](OP(=O)([O-])[O-])[C@@H]3O)[C@@H](O)[C@H]2O)C=CC1
- NADP(+) (MNXM5; chebi:58349), C21H25N7O17P3, charge -3, SMILES NC(=O)C1=CC=C[N+]([C@@H]2O[C@H](COP(=O)([O-])OP(=O)([O-])OC[C@H]3O[C@@H](N4C=NC5=C4N=CN=C5N)[C@H](OP(=O)([O-])[O-])[C@@H]3O)[C@@H](O)[C@H]2O)=C1
- 20-hydroxy-leukotriene B4 (MNXM727151; chebi:57460), C20H31O5, charge -1, SMILES O=C([O-])CCC[C@H](O)/C=C\C=C\C=C\[C@H](O)C/C=C\CCCCCO
- H2O (WATER; mnx:WATER), H2O, charge 0, SMILES [H]O[H]
EC numbers: 1.14.13.30 (Transferred entry: 1.14.14.94); 1.14.14.94 (leukotriene-B4 20-monooxygenase)

The same reaction in each source database:
- BiGG HMR_1126 (Leukotriene-B4 20-Monooxygenase): H2O H2O + Nicotinamide adenine dinucleotide phosphate + W-hydroxyl leukotriene B4 = H+ + Nicotinamide adenine dinucleotide phosphate - reduced + O2 O2 + Leukotriene B4(1-)
- BiGG HMR_1127 (Leukotriene-B4 20-Monooxygenase): H2O H2O + Nicotinamide adenine dinucleotide phosphate + W-hydroxyl leukotriene B4 = H+ + Nicotinamide adenine dinucleotide phosphate - reduced + O2 O2 + Leukotriene B4(1-)
- BiGG P4504F122r (Cytochrome p450 4F12/4F2): H2O H2O + Nicotinamide adenine dinucleotide phosphate + W-hydroxyl leukotriene B4 = H+ + Nicotinamide adenine dinucleotide phosphate - reduced + O2 O2 + Leukotriene B4(1-)
- BiGG RE3514C (RE3514): H2O H2O + Nicotinamide adenine dinucleotide phosphate + 5,12,20-TriHETE = H+ + Nicotinamide adenine dinucleotide phosphate - reduced + O2 O2 + Leukotriene B4(1-)
- BiGG RE3514R (RE3514): H2O H2O + Nicotinamide adenine dinucleotide phosphate + 5,12,20-TriHETE = H+ + Nicotinamide adenine dinucleotide phosphate - reduced + O2 O2 + Leukotriene B4(1-)
- SABIO-RK 3615: H+ + NADPH + O2 + Leukotriene B4 = H2O + NADP+ + 20-OH-Leukotriene B4
- ModelSEED rxn02726 ((6Z,8E,10E,14Z)-(5S,12R)-5,12-Dihydroxyicosa-6,8,10,14-tetraenoate,NADPH:oxygen oxidoreductase (20-hydroxylating); (6Z,8E,10E,14Z)-(5S,12R)-5,12-Dihydroxyicosa-6,8,10,14-; (6Z,8E,10E,14Z)-(5S,12R)-5,12-dihydroxyicosa-6,8,10,14-tetraenoate,NADPH:oxygen oxidoreductase (20-hydroxylating); LTB4 20-hydroxylase; LTB4 omega-hydroxylase; R03866; leucotriene-B4 omega-hydroxylase; leukotriene-B4 20-hydroxylase; leukotriene-B4 20-monooxygenase; tetraenoate,NADPH:oxygen oxidoreductase (20-hydroxylating)): NADPH + O2 + H+ + Leukotriene B4 = H2O + NADP + 20-OH-LTB4
- VMH HMR_1126: O2 + h + Nicotinamide adenine dinucleotide phosphate - reduced + leukotriene B4(1-) => Water + Nicotinamide adenine dinucleotide phosphate + w-hydroxyl leukotriene B4
- VMH HMR_1127: O2 + h + Nicotinamide adenine dinucleotide phosphate - reduced + leukotriene B4(1-) => Water + Nicotinamide adenine dinucleotide phosphate + w-hydroxyl leukotriene B4
- VMH P4504F122r: O2 + h + Nicotinamide adenine dinucleotide phosphate - reduced + leukotriene B4(1-) => Water + Nicotinamide adenine dinucleotide phosphate + w-hydroxyl leukotriene B4
